Management of cancer by fecal microbiota transplant
Fecal microbiota transplantation in cancer management: Current status and perspectives. Danfeng Chen, et al. Int J Cancer. 2019 Oct 15;145(8):2021-2031. PMC6767494, F1

Management of cancer by fecal microbiota transplant. FMT represents a potential therapeutic strategy for cancer by reconstruction of intestinal microbiota, amelioration of bile acid metabolism and modulation of immunotherapy efficacy. Various factors such as host genetics, diet, antibiotics and stress could lead to alterations of gut microbiota, named as gut dysbiosis. Microbial dysbiosis and special bacteria in the gut are capable of affecting cancer development and progression via activating tumorigenic pathway, inducing inflammation and damaging host DNA. Special bacterial products, such as FadA toxin from Fusobacterium nucleatum, CagA protein from Helicobacter pylori, AvrA protein from S. enterica Typhi, and BFT from Enterotoxigenic Bacteroides fragilis can promote the separation of β‐catenin from E‐cadherin, which can trigger β‐catenin activation and contribute to tumorigenesis. The beneficial component in bacterial metabolites, such as SCFAs, is also decreased in microbial dysbiosis. Intestinal dysbiosis may be conducive to bacterial translocation, exerting pro‐inflammatory effects, which is mediated by MAMPs that activate TLRs in macrophages and dendritic cells. TLR signaling promotes the expression of the pro‐inflammatory factors, including IL‐23, TNF and IL‐1, thereby promoting carcinogenesis. Several microbial metabolites can directly or indirectly damage host DNA, fueling carcinogenesis. Special microbial toxins (CDT and colibactin) could directly induce DNA damage. Furthermore, gut bacteria also damage DNA indirectly via polyamines, DCA, ROS, RNS and H2S. FMT, fecal microbiota transplantation; BFT, Bacteroides fragilis toxin; SCFAs, short‐chain fatty acids; MAMP, microbe‐associated molecular pattern; TLR, Toll‐like receptor; IL‐23, interleukin 23; TNF, tumor necrosis factor; IL‐1, interleukin; Th17, T helper 17; STAT3, signal transducer and activator of transcription 3; NF‐κB, nuclear factor‐κB; CDT, cytolethal distending toxins; DCA, deoxycholic acid; H2S, hydrogen sulphide; RNS, reactive nitrogen species; ROS, reactive oxygen species. [Color figure can be viewed at wileyonlinelibrary.com]

Automatic matches of the figure's words to Homo sapiens gene names (unchecked): CDH1, CTNNB1, TNF, STAT3
